S-adenosyl-L-methionine biosynthesis in Anaeromyxobacter sp. (strain Fw109-5)

Class: Amino-acid biosynthesis

Sub-pathway: S-adenosyl-L-methionine from L-methionine
Step 1 of 1: S-adenosylmethionine synthase, gene metK (Anae109_0159), UniProt A7H6N1, EC 2.5.1.6
  L-methionine + ATP + H2O = S-adenosyl-L-methionine + phosphate + diphosphate [RHEA:21080]
  Cofactors: Mg(2+), K(+)
  Location: Cytoplasm
  Function: Catalyzes the formation of S-adenosylmethionine (AdoMet) from methionine and ATP. The overall synthetic reaction is composed of two sequential steps, AdoMet formation and the subsequent tripolyphosphate hydrolysis which occurs prior to release of AdoMet from the enzyme.
  Evidence for the pathway: by sequence model
